Organism: Escherichia coli K-12
EC: 6.3.4.20

Function:
Involved in argininosuccinate synthase activity. Catalyzes the ATP-dependent conversion of 7-carboxy-7- deazaguanine (CDG) to 7-cyano-7-deazaguanine (preQ(0)).

Reactions catalysed:
7-Deaza-7-carboxyguanine + Adenosine triphosphate + Ammonium => Water + Phosphate + Adenosine diphosphate + Hydrogen Ion + 7-Cyano-7-carbaguanine

Enzyme or complex: 7-cyano-7-deazaguanine synthase (queC, UniProt P77756)